Hyperprogression to a dual immune blockade followed by subsequent response with cabozantinib in metastatic poor-risk clear cell renal cell carcinoma with NOTCH mutation
Hyperprogression to a dual immune blockade followed by subsequent response with cabozantinib in metastatic poor-risk clear cell renal cell carcinoma with NOTCH mutation. Javier Molina-Cerrillo, et al. Oncotarget. 2020 Jun 2;11(22):2137-2140. PMC7275785, F1

PI3K pathway are negatively regulated by PTEN. NOTCH upregulate HES1 transcriptional factor implied in negative control of PTEN. Moreover, SCR in a central pathway in MET and NOTCH activation consisting in a key regulator in both signalization routes. NOTCH is capable to control MET promoter and MET regulate expression of delta promoter (NOTCH ligand) in nucleus.

Text mining of the figure suggests these Homo sapiens genes: GRB2, PTEN, RAC1, MTOR, HES1
